EC 2.4.1.175: glucuronosyl-N-acetylgalactosaminyl-proteoglycan 4-beta-N-acetylgalactosaminyltransferase (BRENDA) (part 2 of 3)
Reaction: UDP-N-acetyl-alpha-D-galactosamine + beta-D-glucuronosyl-(1->3)-N-acetyl-beta-D-galactosaminyl-proteoglycan = UDP + N-acetyl-beta-D-galactosaminyl-(1->4)-beta-D-glucuronosyl-(1->3)-N-acetyl-beta-D-galactosaminyl-proteoglycan

Metals and ions:
- Mg2+, Cu2+, Ca2+, Zn2+, Ba2+ do not effect the enzyme activity; Bos taurus [Kitagawa 1995]
- Ca2+ (activates slightly); Avibacterium paragallinarum [Wang 2018]
- Cd2+ (activates); Homo sapiens [Yada 2003]
- Co2+ (divalent cation is essential, Co2+ evokes the highest level of activity); Homo sapiens [Yada 2003]
- Fe2+ (can partly substitute for Mn2+, 30.6% activity compared to Mn2+); Escherichia coli [Ninomiya 2002]
- Mg2+ (activates moderately); Avibacterium paragallinarum [Wang 2018]
- Mg2+ (can partly substitute for Mn2+, 30.7% activity compared to Mn2+); Escherichia coli [Ninomiya 2002]
- Mn2+; Homo sapiens [Uyama 2002, Uyama 2003, Kitagawa 2001]
- Mn2+ (31% as effective as Co2 in reaction with chondroitin sulfate C11 and UDP-glucuronic acid, 64% as effective as Co2+ in reaction with chondroitin sulfate C10 and UDP-GalNAc); Homo sapiens [Yada 2003]
- Mn2+ (activates); Mus musculus [Ogawa 2010]
- Mn2+ (best activating metal ion); Avibacterium paragallinarum [Wang 2018]
- Mn2+ (can partly be substituted by Fe2+ and Mg2+); Escherichia coli [Ninomiya 2002]
- Mn2+ (required); Homo sapiens [Izumikawa 2013]
- Mn2+ (required, 20 mM); Escherichia coli [Ninomiya 2002]
- Mn2+ (required, maximal at about 10 mM); Bos taurus [Kitagawa 1995]

Activators (+):
- chondroitin polymerizing factor (ChPF) is required for chondroitin polymerizing activity of mammalian ChSy. Chondroitin polymerization is not demonstrated in vitro using the recombinant enzyme; Homo sapiens [Kitagawa 2003]

Inhibitors (-):
- Ca2+ (complete inhibition); Escherichia coli [Ninomiya 2002]
- Cu2+; Avibacterium paragallinarum [Wang 2018]
- Cu2+ (complete inhibition); Escherichia coli [Ninomiya 2002]
- EDTA (complete inhibition); Escherichia coli [Ninomiya 2002]
- Fe3+; Avibacterium paragallinarum [Wang 2018]
- Ni2+; Avibacterium paragallinarum [Wang 2018]
- Zn2+; Avibacterium paragallinarum [Wang 2018]

KM:
- Michaelis-Menten kinetics; Avibacterium paragallinarum [Wang 2018]
- 0.005895 mM for UDP-N-acetyl-alpha-D-glucosamine (wild type enzyme, in 25 mM HEPES (pH 7.5), 100 mM NaCl, 20 mM MnCl2, 1 mM CaCl2, at 30°C); Escherichia coli [Sobhany 2008]
- 0.005895 mM for UDP-N-acetyl-beta-D-galactosamine (wild type enzyme, in 25 mM HEPES (pH 7.5), 100 mM NaCl, 20 mM MnCl2, 1 mM CaCl2, at 30°C); Escherichia coli [Sobhany 2008]
- 0.0316 mM for UDP-N-acetyl-beta-D-galactosamine; Escherichia coli [Ninomiya 2002]
- 0.05 mM for UDP-N-acetyl-beta-D-galactosamine; Bos taurus [Kitagawa 1995]
- 0.221 mM for UDP-GalNAc; Homo sapiens [Yada 2003]
- 0.36 mM for chondroitin sulfate CS-11; Homo sapiens [Yada 2003]
- 9.275 mM for UDP-GalNAc (pH 7.0, 25°C); Avibacterium paragallinarum [Wang 2018]

kcat:
- 355 s-1 for UDP-GalNAc (pH 7.0, 25°C); Avibacterium paragallinarum [Wang 2018]

kcat/KM:
- 38.28 mM-1 s-1 for UDP-GalNAc (pH 7.0, 25°C); Avibacterium paragallinarum [Wang 2018]

Specific activity:
- 34.6 cpm/min/mg protein; Bos taurus [Rohrmann 1985]
- assay method development; Bos taurus [Kitagawa 1995]
- 0.000006 µmol/min/mg (recombinant CSS2B variant in COS-7 cells, pH 6.2, 37°C); Mus musculus [Ogawa 2010]
- 0.000008 µmol/min/mg (recombinant CSS2A variant in COS-7 cells, pH 6.2, 37°C); Mus musculus [Ogawa 2010]
- 0.00053 µmol/min/mg (purified rcombinant enzyme, substrate chondroitin polysaccharide with MW 10 kDa); Escherichia coli [Ninomiya 2002]
- 0.00124 µmol/min/mg (purified rcombinant enzyme, substrate chondroitin hexasaccharide); Escherichia coli [Ninomiya 2002]
- 0.00331 µmol/min/mg (purified rcombinant enzyme, substrate chondroitin sulfate polysaccharide with MW 20 kDa); Escherichia coli [Ninomiya 2002]
- 0.00334 µmol/min/mg (purified rcombinant enzyme, substrate chondroitin sulfate hexasaccharide); Escherichia coli [Ninomiya 2002]
- 0.0425 µmol/min/mg (purified enzyme); Bos taurus [Tsuchida 1999]

Function:
- either of CSS2A, CSS2B, and CSS1/ChSy-1 heterogeneously and homogeneously interact with each other, suggesting that they form a complex of multimers; Mus musculus [Ogawa 2010]
- the enzyme occurs in a heterooligomer complex, chondroitin sulfate synthase-2 (CSS2)/chondroitin polymerizing factor; Mus musculus [Ogawa 2012]
- evolution (the enzyme is a member of the ChSy family); Homo sapiens [Izumikawa 2013]
- malfunction (CSS2 knockout mice are viable and fertile, exhibiting no overt morphological abnormalities or osteoarthritis, but their cartilage contains chondroitin sulfate chains with a shorter length and although at a similar number to wild-type. CSS2 knockout chondrocyte culture systems, together with siRNA of CSS1, reveal the presence of two CS chain species in length, suggesting two steps of CS chain polymerization; i.e., elongation from the linkage region up to Mr of about 10,00 and further extension); Mus musculus [Ogawa 2012]
- malfunction (analysis of the craniofacial morphology in chondroitin sulfate N-acetylgalactosaminyltransferase-1 (T1) gene knockout (KO) mice. T1KO mice show the impaired intramembranous ossification in the skull, and the final skull shape of adult mice include a shorter face, higher and broader calvaria than wild-type. Some of T1KO mice exhibit severe facial developmental defects, such as eye defects and cleft lip and palate, causing embryonic lethality. At the postnatal stages, T1KO mice with severely reduced chondroitin sulfate (CS) amounts show malocclusion, general skeletal dysplasia and skin hyperextension, closely resembling Ehlers-Danlos syndrome-like connective tissue disorders. The production of collagen type 1 is significantly downregulated in T1KO mice, and the deposition of CS-binding molecules, Wnt3a, is decreased with CS in extracellular matrices. The collagen fibers are irregular and aggregated, and connective tissues are dysorganized in the skin and calvaria of T1KO mice); Mus musculus [Ida-Yonemochi 2018]
- malfunction (chondroitin sulfate N-acetylgalactosaminyltransferase-2 deletion alleviates lipoprotein retention in early atherosclerosis and attenuates aortic smooth muscle cell (ASMC) migration through attenuating PDGFR phosphorylation. Effects of CHPF gene deletion on the development of atherosclerosis, overview); Homo sapiens [Adhikara 2019]
- malfunction (chondroitin sulfate N-acetylgalactosaminyltransferase-2 deletion alleviates lipoprotein retention in early atherosclerosis and attenuates aortic smooth muscle cell migration. Effects of ChGn-2 gene deletion on the development of atherosclerosis, overview); Mus musculus [Adhikara 2019]
- malfunction (knockdown of chondroitin expression results in the inhibition of fibroblast proliferation, adhesion and migration, as well as an increasing the number of cells that were arrested in the G2/M phase); Homo sapiens [Zou 2009]
- malfunction (missense mutations in the ChGn-1 gene results in an altered amount of chondroitin sulfate proteoglycans); Homo sapiens [Saigoh 2016]
- malfunction (overexpression of ChGn-2 increases the length and amount of chondroitin sulfate chains in L cells, but not in sog9 mutant cells. Knockdown of ChGn-2 results in a decrease in the amount of CS in L cells in a manner proportional to ChGn-2 expression levels, whereas the introduction of mutated ChGn-2 lacking enzyme activity fails to increase the amount of chondroitin sulfate); Mus musculus [Izumikawa 2011]
- malfunction (reduced glucuronyltransferase activity for splice variant CSS2B and no polymerizing activity for CSS2B co-expressed with CSS1, in contrast to splice variant CSS2A co-expressed with CSS1); Mus musculus [Ogawa 2010]
- malfunction (two missense mutations occur in the CHSY1 gene in patients with neuropathy. These mutations are associated with a profound decrease in enzyme activity. The chondroitin synthase-1 F362S mutation in a patient with neuropathy results in a decrease in chondroitin polymerization activity and the mutant protein is defective in regulating the number of chondroitin sulfate chains via CHSY1. The progression of peripheral neuropathies may result from defects in these regulatory systems); Homo sapiens [Izumikawa 2013]
- malfunction correlation between clinicopathological features and expression of CS synthases in glioma patients. We explore the changes of cell surface CS and its contribution to malignant growth of glioma cells, by manipulating CS Synthase 1 (CHSY1) expression. Overexpression of CHSY1 inhibits PDGF-triggered decrease in PDGFRA levels, whereas CHSY1 knockdown accelerates PDGFRA decrease following PDGF stimulation. PDGFRA is highly expressed on the cell membrane of CHSY1-overexpressing GL261 tumor tissue sections. PDGFRA inhibition reverses CHSY1-mediated tumor growth in vitro and in vivo; Homo sapiens [Liao 2020]
- malfunction silencing of CHSY1 decreases sulfated glycosaminoglycan accumulation in nucleus pulposus cells induced by TGF-beta; Rattus norvegicus [Hu 2015]
- metabolism (CSS1 and CSS2 differently contribute to chondroitin sulfate biosynthesis, mechanism of chondroitin sulfate biosynthesis, overview. CSS1 participates in both the chondroitin sulfate chain initiation and polymerization, and CSS2 participates in the polymerization, especially in further extension); Mus musculus [Ogawa 2012]
- metabolism the biosynthesis of chondroitin sulfate (CS) chains begins with the formation of a link between N-acetylgalactosamine (GalNAc) and a common tetrasaccharide structure at a serine residue on the core protein. The next step (polymerization) is catalyzed by a group of bifunctional enzymes that have beta1-3 glucuronosyltransferase and beta1-4 N-acetylgalactosaminyltransferase activities. A single CS chain can consist of up to 50 repeating GlcA-GalNAc subunits, which are modified with sulfate groups at various positions. Three bifunctional CS synthases, CHSY1, CHPF (CHSY2), and CHSY3, control polymerization of CS chains; Homo sapiens [Liao 2020]
- physiological function (CSS2 is involved in elongation of chondroitin sulfate chains. Splice variant CSS2A facilitates chondroitin sulfate biosynthesis, while splice variant CSS2B inhibits it, molecular modeling and mechanisms of chondroitin sulfate biosynthesis regulation, overview. The ratio of CSS2 variants correlates with age-dependent change of chondroitin sulfate chain length in brain of mice); Mus musculus [Ogawa 2010]
- physiological function (ChGn-1 is a key enzyme for production of chondroitin sulfate proteoglycans); Homo sapiens [Saigoh 2016]
- physiological function (chondroitin 4-O-sulfotransferase-1, C4ST-1 regulates the chain length and amount of chondroitin sulfate in co-operation with ChGn-2 the enzymes play a critical role in chondroitin sulfate chain elongation); Mus musculus [Izumikawa 2011]
- physiological function (chondroitin sulfate (CS) regulates the shape of the craniofacial skeleton by modulating connective tissue organization); Mus musculus [Ida-Yonemochi 2018]
- physiological function (chondroitin sulfate N-acetylgalactosaminyltransferase-2 (ChGn-2) is a vital Golgi transferase that participates in enzymatic elongation of GAGs. ChGn-2 is functionally involved in the progression of atherosclerosis both in its early and advanced stages. Crucial contributions of ChGn-2 for LDL retention in the intima. Platelet-derived growth factor (PDGF) signaling is heavily involved in the development of plaques and directly regulates SMCs via platelet-derived growth factor receptor, PDGFR-beta, phosphorylation to promote phenotypic changes including smooth muscle cell migration, enzyme chondroitin sulfate N-acetylgalactosaminyltransferase-2 has a regulatory function); Homo sapiens, Mus musculus [Adhikara 2019]
- physiological function (chondroitin sulfate synthase 1 (CHSY1) is the key biosynthetic enzyme forming the repeating chondroitin sulfate backbone disaccharide structure [4GlcAbeta1-3GalNAcbeta1], and polymerization of chondroitin chain by CHSY1 requires chondroitin polymerizing factors, including CHPF and CHPF2. The bifunctional enzyme CHSY1 exhibits both GlcAT-II and GalNAc-II activities); Homo sapiens [Momose 2016a]
- physiological function (the chondroitin synthase (ApCS) is a bifunctional enzyme catalyzing the elongation of the chondroitin chain by alternatively transferring the glucuronic acid (GlcA) and N-acetyl-D-galactosamine (GalNAc) residues from their nucleotide forms to the non-reducing ends of the saccharide chains); Avibacterium paragallinarum [Wang 2018]
- physiological function (the enzyme initiates the elongation of chondroitin sulfate chains); Homo sapiens [Izumikawa 2013]
- physiological function (the glycosyltransferase chondroitin sulfate synthase 1 (CHSY1) specifically functions in biosynthesis of the glycans chondroitin sulfate. The bifunctional CHSY1 exhibits both GlcAT-II and GalNAc-II activities, thus forming the GlcA-GalNAc disaccharide structure specific for chondroitin sulfate); Homo sapiens [Momose 2016b]
- physiological function chondroitin sulfate synthase 1 (CHSY1) is a glycosyltransferases involved in the biosynthesis of chondroitin and dermatan sulfate glycosaminoglycan. CHSY1 possesses dual glucuronyl-transferase and galactosaminyl-transferase activity. It can promote the transfer of both GlcUA and GalNAc from their donors UDP-GlcUA and UDP-GalNAc, respectively, to the non-reducing end of the chondroitin polymer, resulting in the elongating and accumulation of glycosaminoglycans; Rattus norvegicus [Hu 2015]
- physiological function CHSY1 selectively modulates platelet derived growth factor receptor alpha (PDGFRA) signaling, and that survival of a mouse model of a CHSY1-expressing tumor is increased by using a PDGFR inhibitor. CHSY1 mediates CS formation in glioma cells. CHSY1 is a crucial enzyme to modulate CS formation in GBM cells in vitro. CHSY1 is a crucial enzyme to modulate CS formation in GBM cells in vitro. CHSY1 selectively regulates the PDGFRA pathway and enhances PDGFRA protein stability in glioblastoma cells; Homo sapiens [Liao 2020]

Expression:
- CHSY1 is frequently upregulated in human glioma (up-regulated); Homo sapiens [Liao 2020]
- knockdown of c-Jun and Sp1 decreases CHSY1 promoter activity, CHSY1 expression and sulfated glycosaminoglycan accumulation induced by TGF-beta (down-regulated); Rattus norvegicus [Hu 2015]
- TGF-beta induces up-regulation of CHSY1 in nucleus pulposus cells through MAPK signaling. TGF-beta increases CHSY1 expression and promoter activity in the nucleus pulposus partially through activation of canonical Smad signaling pathway (up-regulated); Rattus norvegicus [Hu 2015]
- up-regulated (35 ng/ml transforming growth factor-beta1 and epidermal growth factor upregulate chondroitin sulfate synthase-1 expression in microglias after brain injury); Mus musculus [Yin 2009]

Localisation:
- the carboxy-terminal tail is likely to contain a docking segment that interacts with the transport mechanism; Pasteurella multocida [DeAngelis 2002]
- transport of the nascent polymer chain out of the cell through the lipid membranes requires at least seven distinct polypeptide species, possible transport mechanism; Escherichia coli [DeAngelis 2002]
- CHSY1 is mainly expressed in the paranuclear cytoplasm and strong CS56 staining in the extracellular space, plasma membrane, and cytoplasm of control cells; Homo sapiens [Liao 2020]
- cytoplasm; Homo sapiens [Liao 2020]
- cytosol; Bos taurus [Kitagawa 1995]
- endoplasmic reticulum (both splice variants CSS2A and CSS2B); Mus musculus [Ogawa 2010]
- extracellular; Homo sapiens [Liao 2020]
- Golgi apparatus; Homo sapiens, Mus musculus [Izumikawa 2008, Momose 2016a, Adhikara 2019]
- Golgi apparatus (both splice variants CSS2A and CSS2B); Mus musculus [Ogawa 2010]
- membrane (type II membrane protein); Homo sapiens [Yada 2003]
- membrane (type II membrane protein topology); Homo sapiens [Uyama 2002, Uyama 2003, Kitagawa 2001]
- microsome; Bos taurus [Rohrmann 1985]
- plasma membrane; Homo sapiens [Liao 2020]

Source tissue:
- CHSY1 is strongly expressed in myxofibrosarcoma and malignant peripheral nerve sheath tumor compared with other tumors and significantly associated with higher, rather than lower-grade tumors. High expression of CHSY1 is also significantly associated with poorer patient outcomes and higher stages, overview. Enzyme CHSY1 expression correlates with malignant potential of soft tissue sarcomas with myxoid substance. Immunohistochemical analysis of CHSY1 in soft tissue sarcomas with myxoid substance; Homo sapiens [Momose 2016b]
- CSS2 quantitative tissue expression analysis by realtime RT-PCR, overview; Mus musculus [Ogawa 2012]
- ChGn-2 expression on early and advanced atherosclerotic lesions, overview; Homo sapiens [Adhikara 2019]
- enzyme CHSY1 is strongly expressed in myxofibrosarcoma and malignant peripheral nerve sheath tumor compared with other tumors and significantly associated with higher rather than lower grade tumors, mmunohistochemic analysis, overview; Homo sapiens [Momose 2016a]
- the enzyme is expressed (at very low levels) in the prehypertrophic zone of the growth plate at E16.5, colocalized with aggrecan core protein.; Mus musculus [Sakai 2007]
- A-172 cell; Homo sapiens [Liao 2020]
- adrenal gland (low content); Homo sapiens [Gotoh 2002]
- adrenal gland (very low expression level); Homo sapiens [Yada 2003]
- aorta thoracica; Bos taurus [Rohrmann 1985]
- aortic smooth muscle cell (ASMC); Homo sapiens, Mus musculus [Adhikara 2019]
- articular cartilage; Homo sapiens [Tew 2008]
- astrocytoma cell; Homo sapiens [Liao 2020]
- bone marrow; Homo sapiens [Gotoh 2002, Uyama 2002]
- bone marrow (very low expression level); Homo sapiens [Yada 2003]
- brain; Homo sapiens, Mus musculus [Gotoh 2002, Uyama 2002, Kitagawa 2001, Yada 2003, Izumikawa 2007, Izumikawa 2008, Ogawa 2010, Ogawa 2012]
- cartilage; Mus musculus [Ogawa 2012]
- cell culture; Mus musculus [Ogawa 2012]
- cerebral cortex; Homo sapiens [Gotoh 2002, Yada 2003]
- chondrocyte; Homo sapiens, Mus musculus [Tew 2008, Ogawa 2012, Momose 2016a]
- chondrocyte (in nontumorous cartilages); Homo sapiens [Momose 2016b]
- colon; Homo sapiens [Izumikawa 2007, Izumikawa 2008]
- colon (low content); Homo sapiens [Gotoh 2002, Uyama 2002]
- colon (very low expression level); Homo sapiens [Yada 2003]
- coronary artery; Homo sapiens [Adhikara 2019]
- fibroblast; Homo sapiens [Zou 2009]
- fibroblast (embryonic, expression level analysis for the splice variants CSS2A and CSS2B, overview); Mus musculus [Ogawa 2010]
- fibromyxoid sarcoma cell (low-grade); Homo sapiens [Momose 2016b]
- G-361 cell (melanoma cell line); Homo sapiens [Gotoh 2002]
- GL-261 cell; Homo sapiens [Liao 2020]
- glioma cell CHSY1 is frequently upregulated in glioblastoma and correlates with high tumor grade and poor survival; Homo sapiens [Liao 2020]
- heart; Homo sapiens, Mus musculus [Uyama 2002, Kitagawa 2001, Yada 2003, Izumikawa 2007, Izumikawa 2008, Ogawa 2012]
- kidney; Homo sapiens, Mus musculus [Uyama 2002, Kitagawa 2001, Izumikawa 2007, Izumikawa 2008, Ogawa 2012]
- kidney (very low content); Homo sapiens [Gotoh 2002]
- kidney (very low expression level); Homo sapiens [Yada 2003]
- leukocyte; Homo sapiens [Uyama 2003]
- leukocyte (from peripheral blood); Homo sapiens [Izumikawa 2007, Izumikawa 2008]
- leukocyte (high content); Homo sapiens [Kitagawa 2001]
- leukocyte (low content); Homo sapiens [Gotoh 2002]
- leukocyte (peripheral blood); Homo sapiens [Uyama 2002, Kitagawa 2001]
- leukocyte (very low expression level); Homo sapiens [Yada 2003]
- liver; Homo sapiens, Mus musculus [Uyama 2002, Kitagawa 2001, Izumikawa 2007, Izumikawa 2008, Ogawa 2012]
- liver (very low content); Homo sapiens [Gotoh 2002]
- lung; Homo sapiens, Mus musculus [Uyama 2002, Uyama 2003, Yada 2003, Izumikawa 2007, Izumikawa 2008, Ogawa 2012]
- lung (high content); Homo sapiens [Kitagawa 2001]
- lung (low content); Homo sapiens [Gotoh 2002]
- lymphocyte; Homo sapiens [Saigoh 2016]
- mammary gland; Homo sapiens [Yada 2003]
- microglia; Mus musculus [Yin 2009]
- myxofibrosarcoma cell; Homo sapiens [Momose 2016b]
- myxoid liposarcoma cell; Homo sapiens [Momose 2016b]
- nucleus pulposus; Rattus norvegicus [Hu 2015]
- oligodendroglioma cell; Homo sapiens [Liao 2020]
- ovary; Homo sapiens [Gotoh 2002, Yada 2003]
- pancreas; Homo sapiens [Gotoh 2002, Yada 2003]
- peripheral blood; Homo sapiens [Uyama 2002, Uyama 2003, Kitagawa 2001]
- peripheral nerve sheath cancer cell (malignant); Homo sapiens [Momose 2016b]
- placenta; Homo sapiens [Izumikawa 2007, Izumikawa 2008]
- placenta (very high content); Homo sapiens [Gotoh 2002, Uyama 2002, Kitagawa 2001]
- placenta (very low expression level); Homo sapiens [Yada 2003]
- sarcoma cell (soft tissue sarcomas with myxoid substance: myxoid liposarcoma, 14 of myxofibrosarcoma, 12 of malignant peripheral nerve sheath tumor, and 2 of low-grade fibromyxoid sarcoma. Soft tissue sarcoma is a malignant tumor of nonepithelial extraskeletal origin classified by specific, differentiated cell types); Homo sapiens [Momose 2016a]
- sarcoma cell (soft tissue sarcomas. Soft tissue sarcoma is a malignant tumor of nonepithelial extraskeletal origin classified by specific, differentiated cell types); Homo sapiens [Momose 2016b]
- serum; Rattus norvegicus, Bos taurus [Kitagawa 1995, Tsuchida 1999]
- skeletal muscle; Homo sapiens [Uyama 2002, Uyama 2003, Kitagawa 2001, Yada 2003, Izumikawa 2007, Izumikawa 2008]
- skin; Mus musculus [Ogawa 2012]
- small intestine; Homo sapiens, Mus musculus [Uyama 2002, Yada 2003, Izumikawa 2007, Izumikawa 2008, Ogawa 2012]
- small intestine (high content); Homo sapiens [Gotoh 2002]
- spleen; Homo sapiens, Mus musculus [Gotoh 2002, Uyama 2002, Izumikawa 2007, Izumikawa 2008, Ogawa 2012]
- spleen (high content); Homo sapiens [Kitagawa 2001]
- stomach; Homo sapiens [Yada 2003]
- SW-1736 cell (thyroid cancer cell line); Homo sapiens [Gotoh 2002]
- testis; Homo sapiens [Yada 2003]
- testis (low content); Homo sapiens [Gotoh 2002]
- thymus; Homo sapiens [Kitagawa 2001, Izumikawa 2007, Izumikawa 2008]
- thymus (low content); Homo sapiens [Gotoh 2002, Uyama 2002]
- thymus (very low expression level); Homo sapiens [Yada 2003]
- thyroid gland (high content); Homo sapiens [Uyama 2002]
- thyroid gland (very high content); Homo sapiens [Gotoh 2002]
- thyroid gland (very low expression level); Homo sapiens [Yada 2003]
- U-118MG cell; Homo sapiens [Liao 2020]
- U266 cell (myeloma cell line); Homo sapiens [Gotoh 2002]
- uterus; Homo sapiens [Gotoh 2002, Yada 2003]
- vascular system (vascular wall); Homo sapiens, Mus musculus [Adhikara 2019]

Post-translational modification:
- glycoprotein (2 potential N-glycosylation sites, either one or both of which are used in COS-1 cells during expression of the recombinant fusion protein); Homo sapiens [Uyama 2002, Uyama 2003]

Variants:
- deletion of the ChGn-2 gene significantly reduces LDL retention in the DIT mouse model. Chondroitin sulfate N-acetylgalactosaminyltransferase-2 deletion alleviates lipoprotein retention in early atherosclerosis and attenuates aortic smooth muscle cell migration. A functional assay of ASMCs prepared from ChGn-2-/- mice displays abrogation of platelet-derived growth factor (PDGF)-mediated migration via reduced PDGF receptor phosphorylation. Evaluation of LDL retention in a diffuse intimal thickening (DIT) model using partial carotid ligation on ChGn-2/LDL receptor double knockout (ChGn-2-/- / LDLr-/-) mice; Mus musculus [Adhikara 2019]
- generation of CSS2-/- mice, phenotype, overview; Mus musculus [Ogawa 2012]
- generation of chondroitin sulfate (CS) N-acetylgalactosaminyltransferase-1 (T1) gene knockout (KO) mice, Ehlers-Danlos syndrome (EDS)-like phenotype and phenotypic features, histological analysis, detailed overview. The protein levels of collagen type 1 and Wnt3a are significantly decreased by T1 gene knockdown by T1KD. Downregulation of collagen type 1 and Wnt3a by T1 gene knockdown in vitro and in vivo; Mus musculus [Ida-Yonemochi 2018]
- silencing of ChGn-2 in L cells by shRNA; Mus musculus [Izumikawa 2011]
- two missense mutations in the CHSY1 gene in patients with neuropathy. These mutations are associated with a profound decrease in enzyme activity. Construction of a soluble form of ChSy-1; Homo sapiens [Izumikawa 2013]
- both CHSY1 expression and CS56 staining are dramatically decreased in CHSY1-silenced cells; Homo sapiens [Liao 2020]
- D241K (inactive using UDP-N-acetyl-beta-D-galactosamine as substrate); Escherichia coli [Sugiura 2008]
- D367A (site-directed mutagenesis, a soluble mutant is generated by replacing the first 36 amino acids of ChGn-2 D367A with a cleavable insulin signal sequence and the protein A IgG-binding domain, inactive mutant); Mus musculus [Izumikawa 2011]
- D521K (inactive using UDP-N-glucuronic acid as substrate); Escherichia coli [Sugiura 2008]
- F362S (naturally occuring missense mutation of the CHSY1 activity-related, highly conserved residue, the mutant protein has a 56% decrease in GalNAcT-II activity and a 55% decrease in GlcAT-II activity compared to the wild-type); Homo sapiens [Izumikawa 2013]
- gene silencing via shRNA sequences targeting Rattus norvegicus Smad2, Smad3, CHSY1, c-jun and Sp1, the shRNAs are transfected using a lentiviral vector Rattus norvegicus; Rattus norvegicus [Hu 2015]
- S126L (naturally occuring mutation, inactive mutant, the amount of chondroitin sulfate proteoglycans is reduced. In men, multiple sclerosis patients with S126L have a slower disease progression. This cSNP might be associated with the gender differences in clinical course of multiple sclerosis); Homo sapiens [Saigoh 2016]

References:
[Rohrmann 1985] Rohrmann, K.; Niemann, R.; Buddecke, E. Two N-acetylgalactosaminyltransferases are involved in the biosynthesis of chondroitin sulfate (1985), Eur. J. Biochem., 148, 463-469.
[Gotoh 2002] Gotoh, M.; Sato, T.; Akashima, T.; Iwasaki, H.; Kameyama, A.; Mochizuki, H.; Yada, T.; Inaba, N.; Zhang, Y.; Kikuchi, N.; Kwon, Y.D.; Togayachi, A.; Kudo, T.; Nishihara, S.; Watanabe, H.; Kimata, K.; Narimatsu, H. Enzymatic synthesis of chondroitin with a novel chondroitin sulfate N-acetylgalactosaminyltransferase that transfers N-acetylgalactosamine to glucuronic acid in initiation and elongation of chondroitin sulfate synthesis (2002), J. Biol. Chem., 277, 38189-38196.
[Uyama 2002] Uyama, T.; Kitagawa, H.; Tamura, J.I.; Sugahara, K. Molecular cloning and expression of human chondroitin N-acetylgalactosaminyltransferase. The key enzyme for chain initiation and elongation of chondroitin/dermatan sulfate on the protein linkage region tetrasaccharide shared by heparin/heparan sulfate (2002), J. Biol. Chem., 277, 8841-8846.
[Uyama 2003] Uyama, T.; Kitagawa, H.; Tanaka, J.; Tamura, J.i.; Ogawa, T.; Sugahara, K. Molecular cloning and expression of a second chondroitin N-acetylgalactosaminyltransferase involved in the initiation and elongation of chondroitin/dermatan sulfate (2003), J. Biol. Chem., 278, 3072-3078.
[Kitagawa 2001] Kitagawa, H.; Uyama, T.; Sugahara, K. Molecular cloning and expression of a human chondroitin synthase (2001), J. Biol. Chem., 276, 38721-38726.
[Ninomiya 2002] Ninomiya, T.; Sugiura, N.; Tawada, A.; Sugimoto, K.; Watanabe, H.; Kimata, K. Molecular cloning and characterization of chondroitin polymerase from Escherichia coli strain K4 (2002), J. Biol. Chem., 277, 21567-21575.
[Kitagawa 1995] Kitagawa, H.; Tsuchida, K.; Ujikawa, M.; Sugahara, K. Detection and characterization of UDP-GalNAc: chondroitin N-acetylgalactosaminyltransferase in bovine serum using a simple assay method (1995), J. Biochem., 117, 1083-1087.
[Tsuchida 1999] Tsuchida, K.; Lind, T.; Kitagawa, H.; Lindahl, U.; Sugahara, K.; Lidholt, K. Purification and characterization of fetal bovine serum beta-N-acetyl-D-galactosaminyltransferase and beta-D-glucuronyltransferase involved in chondroitin sulfate biosynthesis (1999), Eur. J. Biochem., 264, 461-467.
[DeAngelis 2002] DeAngelis, P.L. Microbial glycosaminoglycan glycosyltransferases (2002), Glycobiology, 12, 9R-16R.
[Kitagawa 2003] Kitagawa, H.; Izumikawa, T.; Uyama, T.; Sugahara, K. Molecular cloning of a chondroitin polymerizing factor that cooperates with chondroitin synthase for chondroitin polymerization (2003), J. Biol. Chem., 278, 23666-23671.
[Yada 2003] Yada, T.; Sato, T.; Kaseyama, H.; Gotoh, M.; Iwasaki, H.; Kikuchi, N.; Kwon, Y.D.; Togayachi, A.; Kudo, T.; Watanabe, H.; Narimatsu, H.; Kimata, K. Chondroitin sulfate synthase-3. Molecular cloning and characterization (2003), J. Biol. Chem., 278, 39711-39725.
[Sakai 2007] Sakai, K.; Kimata, K.; Sato, T.; Gotoh, M.; Narimatsu, H.; Shinomiya, K.; Watanabe, H. Chondroitin sulfate N-acetylgalactosaminyltransferase-1 plays a critical role in chondroitin sulfate synthesis in cartilage (2007), J. Biol. Chem., 282, 4152-4161.
[Izumikawa 2007] Izumikawa, T.; Uyama, T.; Okuura, Y.; Sugahara, K.; Kitagawa, H. Involvement of chondroitin sulfate synthase-3 (chondroitin synthase-2) in chondroitin polymerization through its interaction with chondroitin synthase-1 or chondroitin-polymerizing factor (2007), Biochem. J., 403, 545-552.
[Izumikawa 2008] Izumikawa, T.; Koike, T.; Shiozawa, S.; Sugahara, K.; Tamura, J.; Kitagawa, H. Identification of chondroitin sulfate glucuronyltransferase as chondroitin synthase-3 involved in chondroitin polymerization: chondroitin polymerization is achieved by multiple enzyme complexes consisting of chondroitin synthase family members (2008), J. Biol. Chem., 283, 11396-11406.
[Zou 2009] Zou, X.H.; Jiang, Y.Z.; Zhang, G.R.; Jin, H.M.; Nguyen, T.M.; Ouyang, H.W. Specific interactions between human fibroblasts and particular chondroitin sulfate molecules for wound healing (2009), Acta Biomater., 5, 1588-1595.
[Tew 2008] Tew, S.R.; Pothacharoen, P.; Katopodi, T.; Hardingham, T.E. SOX9 transduction increases chondroitin sulfate synthesis in cultured human articular chondrocytes without altering glycosyltransferase and sulfotransferase transcription (2008), Biochem. J., 414, 231-236.
[Yin 2009] Yin, J.; Sakamoto, K.; Zhang, H.; Ito, Z.; Imagama, S.; Kishida, S.; Natori, T.; Sawada, M.; Matsuyama, Y.; Kadomatsu, K. Transforming growth factor-beta1 upregulates keratan sulfate and chondroitin sulfate biosynthesis in microglias after brain injury (2009), Brain Res., 1263, 10-22.
[Sugiura 2008] Sugiura, N.; Shimokata, S.; Minamisawa, T.; Hirabayashi, J.; Kimata, K.; Watanabe, H. Sequential synthesis of chondroitin oligosaccharides by immobilized chondroitin polymerase mutants (2008), Glycoconj. J., 25, 521-530.
[Sobhany 2008] Sobhany, M.; Kakuta, Y.; Sugiura, N.; Kimata, K.; Negishi, M. The chondroitin polymerase K4CP and the molecular mechanism of selective bindings of donor substrates to two active sites (2008), J. Biol. Chem., 283, 32328-32333.
[Izumikawa 2011] Izumikawa, T.; Okuura, Y.; Koike, T.; Sakoda, N.; Kitagawa, H. Chondroitin 4-O-sulfotransferase-1 regulates the chain length of chondroitin sulfate in co-operation with chondroitin N-acetylgalactosaminyltransferase-2 (2011), Biochem. J., 434, 321-331.
[Ogawa 2010] Ogawa, H.; Shionyu, M.; Sugiura, N.; Hatano, S.; Nagai, N.; Kubota, Y.; Nishiwaki, K.; Sato, T.; Gotoh, M.; Narimatsu, H.; Shimizu, K.; Kimata, K.; Watanabe, H. Chondroitin sulfate synthase-2/chondroitin polymerizing factor has two variants with distinct function (2010), J. Biol. Chem., 285, 34155-34167.
[Ogawa 2012] Ogawa, H.; Hatano, S.; Sugiura, N.; Nagai, N.; Sato, T.; Shimizu, K.; Kimata, K.; Narimatsu, H.; Watanabe, H. Chondroitin sulfate synthase-2 is necessary for chain extension of chondroitin sulfate but not critical for skeletal development (2012), PLoS ONE, 7, e43806.
[Izumikawa 2013] Izumikawa, T.; Saigoh, K.; Shimizu, J.; Tsuji, S.; Kusunoki, S.; Kitagawa, H. A chondroitin synthase-1 (ChSy-1) missense mutation in a patient with neuropathy impairs the elongation of chondroitin sulfate chains initiated by chondroitin N-acetylgalactosaminyltransferase-1 (2013), Biochim. Biophys. Acta, 1830, 4806-4812.
[Hu 2015] Hu, B.; Shi, C.; Tian, Y.; Zhang, Y.; Xu, C.; Chen, H.; Cao, P.; Yuan, W. TGF-beta induces up-regulation of chondroitin sulfate synthase 1 (CHSY1) in nucleus pulposus cells through MAPK signaling (2015), Cell. Physiol. Biochem., 37, 793-804.
[Momose 2016a] Momose, T.; Yoshimura, Y.; Harumiya, S.; Isobe, K.; Kito, M.; Fukushima, M.; Kato, H.; Nakayama, J. Chondroitin sulfate synthase 1 expression is associated with malignant potential of soft tissue sarcomas with myxoid substance (2016), Hum. Pathol., 50, 15-23.
[Saigoh 2016] Saigoh, K.; Yoshimura, S.; Izumikawa, T.; Miyata, S.; Tabara, Y.; Matsushita, T.; Miki, T.; Miyamoto, K.; Hirano, M.; Kitagawa, H.; Kira, J.I.; Kusunoki, S. Chondroitin sulfate beta-1,4-N-acetylgalactosaminyltransferase-1 (ChGn-1) polymorphism: association with progression of multiple sclerosis (2016), Neurosci. Res., 108, 55-59.
[Wang 2018] Wang, T.T.; Zhu, C.Y.; Zheng, S.; Meng, C.C.; Wang, T.T.; Meng, D.H.; Li, Y.J.; Zhu, H.M.; Wang, F.S.; Sheng, J.Z. Identification and characterization of a chondroitin synthase from Avibacterium paragallinarum (2018), Appl. Microbiol. Biotechnol., 102, 4785-4797 .
[Adhikara 2019] Adhikara, I.M.; Yagi, K.; Mayasari, D.S.; Ikeda, K.; Kitagawa, H.; Miyata, O.; Igarashi, M.; Hatakeyama, K.; Asada, Y.; Hirata, K.I.; Emoto, N. Chondroitin sulfate N-acetylgalactosaminyltransferase-2 deletion alleviates lipoprotein retention in early atherosclerosis and attenuates aortic smooth muscle cell migration (2019), Biochem. Biophys. Res. Commun., 509, 89-95 .
[Momose 2016b] Momose, T.; Yoshimura, Y.; Harumiya, S.; Isobe, K.; Kito, M.; Fukushima, M.; Kato, H.; Nakayama, J. Chondroitin sulfate synthase 1 expression is associated with malignant potential of soft tissue sarcomas with myxoid substance (2016), Hum. Pathol., 50, 15-23 .
[Liao 2020] Liao, W.C.; Liao, C.K.; Tseng, T.J.; Ho, Y.J.; Chen, Y.R.; Lin, K.H.; Lai, T.J.; Lan, C.T.; Wei, K.C.; Liu, C.H. Chondroitin sulfate synthase 1 enhances proliferation of glioblastoma by modulating PDGFRA stability (2020), Oncogenesis, 9, 9 .
[Ida-Yonemochi 2018] Ida-Yonemochi, H.; Morita, W.; Sugiura, N.; Kawakami, R.; Morioka, Y.; Takeuchi, Y.; Sato, T.; Shibata, S.; Watanabe, H.; Imamura, T.; Igarashi, M.; Ohshima, H.; Takeuchi, K. Craniofacial abnormality with skeletal dysplasia in mice lacking chondroitin sulfate N-acetylgalactosaminyltransferase-1 (2018), Sci. Rep., 8, 17134 .